Reaction: 3-sulfanylpropanoate:oxygen oxidoreductase
KEGG reaction R12662

## Equation
3-Sulfanylpropanoate + Oxygen <=> 3-Sulfinopropanoate

## Compounds
* Oxygen (C00007, O2)
* 3-Sulfanylpropanoate (C22312, C3H6O2S)
* 3-Sulfinopropanoate (C22313, C3H6O4S)

## Enzymes
* 3-mercaptopropionate dioxygenase (EC 1.13.11.91)
